Complex: IL15-MFGE8 complex
Species: Homo sapiens
Database: CORUM
Synonyms: IL-15-lactadherin complex
Cell line: HEK293 cells
Purification: chromatography technology
Reference: PMID 29535850

Subunits (2):
- IL15 (interleukin 15): Interleukin-15
- MFGE8 (milk fat globule EGF and factor V/VIII domain containing): Lactadherin
